Pathway figure: Cajaninstilbene Acid Ameliorates Acetaminophen-Induced Liver Injury Through Enhancing Sestrin2/AMPK-Mediated Mitochondrial Quality Control
Paper: Cajaninstilbene Acid Ameliorates Acetaminophen-Induced Liver Injury Through Enhancing Sestrin2/AMPK-Mediated Mitochondrial Quality Control. Mingzhu Yan, et al. Front Pharmacol. 2022;13:824138. PMC8957965, F8
Possible Homo sapiens genes, matched automatically to the figure's text: CYP2E1, TFAM, PINK1
Possible Mus musculus genes, matched automatically to the figure's text: Cyp2e1, Tfam, Pink1

Caption: Schematic illustration of the mechanisms underlying therapeutic effect of cajaninstilbene acid (CSA) against APAP-induced liver injury. APAP overdose causes accumulation of N-acetyl-p-benzoquinone imine (NAPQI) predominantly via CYP2E1. Excess NAPQI depletes GSH, leading to the sustained activation of JNK-Sab-ROS loop and mitochondrial dysfunction, characterized by a loss of efficiency in the electron transport chain (ETC) and reductions in the synthesis of ATP. This ultimately results into hepatocyte cell death, which triggers the innate immune system. To maintain intracellular homeostasis, a highly conserved stress-inducible metabolic protein Sestrin2 is activated to stimulate AMPK-mediated mitochondrial quality control and repress ROS. CSA upregulated Sestrin2/AMPK signaling pathway, leading to enhanced mitochondrial quality control, thereby protects against APAP-induced liver injury.
